Pathway figure: Small but Powerful, the Primary Endosymbiont of Moss Bugs, Candidatus Evansia muelleri, Holds a Reduced Genome with Large Biosynthetic Capabilities
Paper: Small but Powerful, the Primary Endosymbiont of Moss Bugs, Candidatus Evansia muelleri, Holds a Reduced Genome with Large Biosynthetic Capabilities. Diego Santos-Garcia, et al. Genome Biol Evol. 2014 Jul;6(7):1875-1893. PMC4122945, F6
Candidate Homo sapiens genes, from OCR of the figure and alias matching: CYP19A1, VAMP3, FOXC1, LIPE, SLTM, FES, SH2B2, CROT, DAP, WDTC1, MT-CYB, LIPA, APP, TYRP1, NDUFAB1, RPE, COBL, PTH, SOS1, RASA1, GRAP, TXN, TKT, AKR1B10, TYR, PAEP, SOS2, MET, NAA50, THRA, THRB

Caption: Biosynthetic capabilities of Evansia. (A) Simplified graph showing the metabolic reconstruction for Evansia. (B) Putative H2S recycling pathway. (C) Putative H2S detoxification pathway. Amino acids are identified by the standard three letter code. Black arrows point the direction of the reaction. Black thick arrows represent inputs for a reaction. Orange thick arrows indicate reactions that need glutamate as input. Red arrows represent ROS interactions. Green arrows denote reactions produced by the host. Dashed arrows indicate poorly characterized or putative reactions. “?” denotes an unidentified protein/metabolite/compound. APP, (R)-1-amino-2-propanol O-2-phosphate; UroII, uroporphyrinogen-III; CHO3, bicarbonate; PYR, pyruvate; CHSM, chorismate; E4P, D-erythrose 4-phosphate; Rb5P, D-ribose 5-phosphate; PRPP, 5-phospho-α-D-ribose 1-diphosphate; Gly3P, D-glyceraldehyde 3-phosphate- H2Pte, 7,8-dihydropteroate; THF, tetrahydrofolate; CoA, coenzyme A; dCoA, 3'-dephospho-CoA; Ac-CoA, acetyl-CoA; Suc-Coa, succinyl-CoA; PEP, phosphoenolpyruvate; 3PS, 3-phospho-L-serine; O2−, reactive oxygen species; 2-oxo, 2-oxoglutarate; GSH, glutathione; GSSH, glutathione sulfide; APS, adenosine 5'-phosphosulfate; PAPS, phosphoadenosine-5'-phosphosulfate; SxOx, Sulfur oxidized forms.
